Betalain biosynthesis (pathway)

ModelSEED model template for human. Each reaction is followed by the functional roles that bring it into a model.

Dopaxanthin quinone => Betanidin (rxn15810; gapfilling)
Dopamine quinone => H+ + 5,6-Indolinediol (rxn15812; gapfilling)
4-(L-Alanin-3-yl)-2-hydroxy-cis,cis-muconate 6-semialdehyde <=> H2O + Betalamic acid (rxn15815; gapfilling)
H2O + Amaranthin => H+ + Betalamic acid + cyclo-Dopa-glucuronylglucoside (rxn15801; gapfilling)
Amaranthin + 1-Feruloyl-D-glucose <=> D-Glucose + Celosianin II (rxn14335; conditional)
Betanin + 1-Feruloyl-D-glucose <=> D-Glucose + Lampranthin II (rxn14211; conditional)
Betanin + 1-Feruloyl-D-glucose <=> beta-D-Glucose + Lampranthin II (rxn15806; gapfilling)
Amaranthin + 1-Feruloyl-D-glucose <=> beta-D-Glucose + Celosianin II (rxn15802; gapfilling)
Amaranthin + 1-Feruloyl-D-glucose <=> Celosianin II + alpha-D-Glucose (rxn15803; gapfilling)
Betanin + 1-Feruloyl-D-glucose <=> Lampranthin II + alpha-D-Glucose (rxn15807; gapfilling)
UDPglucuronate + Betanin <=> UDP + H+ + Amaranthin (rxn13970; conditional)
H2O + Betanin => H+ + Betalamic acid + cyclo-Dopa 5-O-glucoside (rxn15804; gapfilling)
H+ + Leucodopachrome + Betalamic acid <=> H2O + Betanidin (rxn15805; gapfilling)
L-Tyrosine + Betalamic acid <=> H2O + Portulacaxanthin II (rxn15808; gapfilling)
L-Dopa + Betalamic acid <=> H2O + Dopaxanthin (rxn15809; gapfilling)
3-Methoxytyramine + Betalamic acid <=> H2O + 3-Methoxytyramine-betaxanthin (rxn15811; gapfilling)
Dopamine + Betalamic acid <=> H2O + Miraxanthin-V (rxn15814; gapfilling)